Category: Naive B cells
Organism: Homo sapiens
Source: CellTypist, cell subtype

Members (9):
1. CD74, IGHD, IGHM, IGKC, RACK1, RPL41, RPS17, TCL1A, YBX3